Reaction: 12-hydroxyeicosatetraenoate (MNXM1368130) + H(+) (MNXM1) + O2 (MNXM735438) + NADPH (MNXM738702) = NADP(+) (MNXM5) + 12,20-dihydroxy-(5Z,8Z,10E,14Z)-eicosatetraenoate (MNXM729329) + H2O (WATER)
Mass and charge balanced.
Compounds:
- 12-hydroxyeicosatetraenoate (MNXM1368130; biggM:CE0347), C20H31O3, charge -1, SMILES CCCCC/C=C\CC(O)/C=C\C=C/C/C=C/CCCC(=O)[O-]
- H(+) (MNXM1; mnx:PROTON), H, charge 1, SMILES [H+]
- O2 (MNXM735438; chebi:15379), O2, charge 0, SMILES O=O
- NADPH (MNXM738702; chebi:57783), C21H26N7O17P3, charge -4, SMILES NC(=O)C1=CN([C@@H]2O[C@H](COP(=O)([O-])OP(=O)([O-])OC[C@H]3O[C@@H](N4C=NC5=C4N=CN=C5N)[C@H](OP(=O)([O-])[O-])[C@@H]3O)[C@@H](O)[C@H]2O)C=CC1
- NADP(+) (MNXM5; chebi:58349), C21H25N7O17P3, charge -3, SMILES NC(=O)C1=CC=C[N+]([C@@H]2O[C@H](COP(=O)([O-])OP(=O)([O-])OC[C@H]3O[C@@H](N4C=NC5=C4N=CN=C5N)[C@H](OP(=O)([O-])[O-])[C@@H]3O)[C@@H](O)[C@H]2O)=C1
- 12,20-dihydroxy-(5Z,8Z,10E,14Z)-eicosatetraenoate (MNXM729329; chebi:90719), C20H31O4, charge -1, SMILES O=C([O-])CCC/C=C\C/C=C\C=C\C(O)C/C=C\CCCCCO
- H2O (WATER; mnx:WATER), H2O, charge 0, SMILES [H]O[H]

The same reaction in each source database:
- BiGG: H2O H2O + Nicotinamide adenine dinucleotide phosphate + 12,20-DiHETE = H+ + Nicotinamide adenine dinucleotide phosphate - reduced + O2 O2 + 12-hydroxyeicosatetraenoate
- VMH: O2 + h + Nicotinamide adenine dinucleotide phosphate - reduced + 12-hydroxyeicosatetraenoate => Water + Nicotinamide adenine dinucleotide phosphate + 12,20-DiHETE

Names: RE3522

Source identifiers: BiGG RE3522C, BiGG RE3522R, VMH RE3522C, VMH RE3522R
MetaNetX MNXR103946
